PDHB: innate immunity interactions
Curated in InnateDB. Organism: Homo sapiens.

- ADRB2 physically associates with PDHB (physical association). coimmunoprecipitation, epithelial cell, embryonic kidney cell line, PMID 23798571